EC 3.4.22.37: gingipain R (BRENDA) (part 4 of 6)
Variants in Porphyromonas gingivalis: 4 naturally occuring enzyme deficient mutants: rgpA-deficient mutant shows 77% activity compared to the wild-type activity with type I collagen, while a rgpB-deficent mutant shows 82% activity, and a double-deficient mutant strain shows only 6% activity, another mutant lacking the to arginine-specific isozyme and the lysine-specific gingipain KGP shows 5% remaining activity [Houle 2003]; strain W501 is deficient for RgpA, strain E8 for Rgp, and strain D7 for RgpB [Smalley 2004]; mutant RgpA-deficient isogenic strain W501 and RgpB-deficient isogenic strain D7 show 50% of wild-type strain W50 enzyme activity [Rangarajan 2005]; Rgp null mutant strain KDP133 shows platelet aggregation similar to the wild-type strain ATCC 33277, while neither the Rgp/Kgp null mutant strain, nor the adhesin null mutant strain show platelet aggregation [Naito 2006]; C244A (mature enzyme numbering, inactive, correct localization) [Seers 2006]; DELTA435-507 (largely inactive, incorrect localization in culture supernatant and periplasm) [Seers 2006]; construction of a strain producing Kgp proteinase without the adhesin domains in a Rgp/Kgp/adhesin-null mutant, mutant strains 33277, KDP133, and KDP137 phenotypes, overview [Uehara 2008b]; construction of enzyme-deficient mutants KDP136 with DELTArgpADELTArgpBDELTAkgp, and KDP133 with DELTAkgp. The mutants do not, in contrast to the wild-type enzyme, inhibit cellular proliferation and don not arrest the cell cycle in the G0/G1 phase as well as decrease the expression levels of the cell-cycle regulatory molecules cyclin D and cyclin E in murine ST2 cells, overview [Kato 2008]; gingipain-deficient Porphyromonas gingivalis mutants lacking both Arg- and Lys-gingipains are unable to induce interleukin-1beta, interleukin-6, and interleukin-8 degradation [Stathopoulou 2009a]
Subunits in Porphyromonas gingivalis: monomer (1 * 50000, Porphyromonas gingivalis, SDS-PAGE) [Chen 1992]; x * 43000, both enzyme forms, SDS-PAGE [Fujimura 1998]; molecular modeling of the catalytic domain structure of HRgpA based on the RgpB structure, isoforms HRgpA and RgpB, the first containing 4 amino acid changes compared to the latter, which are D281N, Y283S, P286S, and N331K that all map to the region surrounding the active site [Ally 2003]; monomer (1 * 48019-48369, gingipain R2 isozymes I-IV and laser mass spectroscopy) [Potempa 1998]; monomer (1 * 48019-48369, gingipain R2 isozymes I-IV, laser mass spectroscopy) [Potempa 1998]; the enzyme complex consists of 4 major polypeptides of 49.5 kDa for the catalytic domain, 43 kDa, 23.3 kDa, and 15.9 kDa [Potempa 1998]; Rgp possesses C-terminal a hemagglutinin domain containing the proteins responsible for coaggregation activity of Porphyromonas gingivalis, overview [Abe 2004]; structure analysis, gingipain R occurs in different forms of 50-110 kDa, tertiary structure, the C-terminus shows an IgSF-like fold, overview [Imamura 2004]; RgpA and Kgp proteinase polyprotein domain structure, peptide mass fingerprinting and mass spectrometry, overview [Veith 2004]; dimer (heterodimeric RgpA fused to adhesin, i.e. HRgpA) [Rangarajan 2005]; monomer (RgpA) [Rangarajan 2005]; dimer (heterodimer, HRgpA) [Uehara 2005]; monomer (1 * 48000, RgpB, SDS-PAGE) [Uehara 2005]; crystal structure analysis [Bialas 2006]; RgpA can occur as monomer or as heterodimer fused to adhesins and a hemagglutinin domain, while RgpB possesses only a small hemagglutinin domain, domain structure, overview [Naito 2006]; native and C244A mutant enzyme expressed with numerous bands, 80000-9000 Da, SDS-PAGE [Seers 2006]; truncated enzyme expressed as 71000 Da and 48000 Da isoforms, SDS-PAGE [Seers 2006]; x * 56000, RgpB, calculated from the deduced amino acid sequence [Seers 2006]; RgpA possesses an adhesin domain [Boisvert 2008]; x * 95000, HRgpA, SDS-PAGE, 50000, RgpB, SDS-PAGE [Uehara 2008b]; x * 48000, low molecular weight gingipain B, SDS-PAGE [Veillard 2013]; x * 95000, high molecular weight gingipain A, SDS-PAGE [Veillard 2013]; x * 48200, MALDI TOF mass spectrometry [Chen 2013]; x * 45000, isoform RgpB, SDS-PAGE [Froehlich 2013]; x * 98000, isoform HRgpA, SDS-PAGE [Froehlich 2013]
Molecular weight in Porphyromonas gingivalis: 45000 Da (Porphyromonas gingivalis) [Kirszbaum 1995]; 44000 Da (Porphyromonas gingivalis, gel filtration) [Chen 1992]; 50000 Da (1 * 50000, Porphyromonas gingivalis, SDS-PAGE) [Chen 1992]; the enzyme exists as multiple MW species. The major forms are: 110000 MW, 95000 MW, 70000-90000 MW, and 50000 MW. The first two being a complex of the 50000 MW catalytic subunit with hemagglutinins, with or without an added membrane anchorage peptide. The other forms are single-chain enzymes. The 95000 MW and the 50000 MW form are found predominantly in culture medium, the 110000 and 70000-90000 MW foms are associated with membranous fractions of the bacteria [Potempa 1995]; 55000 Da (Porphyromonas gingivalis, enzyme form Arg-gingivain-55) [Bedi 1994]; 70000 Da (Porphyromonas gingivalis, enzyme form Arg-gingivain-70) [Bedi 1994]; 75000 Da (Porphyromonas gingivalis, enzyme form Arg-gingivain-75) [Bedi 1994]; 43000 Da (x * 43000, both enzyme forms, SDS-PAGE) [Fujimura 1998]; 48120-48150 Da (mature, C-terminally truncated isozymes, amino acid sequence calculation and mass spectroscopy) [Potempa 1998]; 48120-48150 Da (mature, C-terminally truncated isozymes, amino acid sequence calculation, gel filtration and mass spectroscopy) [Potempa 1998]; 95000 Da (a complex of catalytic and hemagglutinin/adhesin domains, gel filtration) [Potempa 1998]; 48000 Da (1 * 48000, RgpB, SDS-PAGE) [Uehara 2005]; 50000 Da (RgpB, gel filtration) [Uehara 2005]; 95000 Da (HRgpA, gel filtration) [Uehara 2005]; 56000 Da (x * 56000, RgpB, calculated from the deduced amino acid sequence) [Seers 2006]; 95000 Da (x * 95000, HRgpA, SDS-PAGE, 50000, RgpB, SDS-PAGE) [Uehara 2008b]; 50000 Da (SDS-PAGE) [Taiyoji 2009]; 48000 Da (x * 48000, low molecular weight gingipain B, SDS-PAGE) [Veillard 2013]; 95000 Da (x * 95000, high molecular weight gingipain A, SDS-PAGE) [Veillard 2013]; 48200 Da (x * 48200, MALDI TOF mass spectrometry) [Chen 2013]; 45000 Da (x * 45000, isoform RgpB, SDS-PAGE) [Froehlich 2013]; 98000 Da (x * 98000, isoform HRgpA, SDS-PAGE) [Froehlich 2013]
pH optimum in Porphyromonas gingivalis: 7.5 (in presence of glycylglycine) [Chen 1992]; 7.5-8 (both enzyme forms) [Fujimura 1998]; 7.6 (assay at) [Sroka 2001, Banbula 2001, Krauser 2002, Imamura 2001, Cronan 2006, Skottrup 2011]; 7.5 (protein substrates) [Potempa 1998]; 8 (4-nitroanilide substrates) [Potempa 1998]; 9.5 (protein substrates) [Potempa 1998]; 7.5 (assay at) [Smalley 2004, Bialas 2006, Taiyoji 2009, Li 2010, Smalley 2011]; 8 (coaggregation assay at) [Abe 2004]; 9.5 (substrate Bz-L-Arg-nitroanilide) [Imamura 2004]; 8.1 (assay at) [Rangarajan 2005]; 8 (assay at) [Uehara 2005, Kantyka 2009, Saiki 2010, Toh 2011, Dashper 2012]; 7.6-8.3 (assay at) [Bania 2008]; 7.4 (assay at) [Stathopoulou 2009a]
pH range in Porphyromonas gingivalis: 8.5 (rapid decrease of activity above pH 8.5) [Fujimura 1998]; 5-9.5 (50% activity at pH 5.0, maximal activity at pH 9.5) [Potempa 1998]; 5-9.5 (50% of maximal activity at pH 5.0) [Imamura 2004]; 5-9.5 (isoform RgpB has a broad pH optimum in the range of pH 9.5 (100% activity) down to pH 5.0 (50%)) [van der Post 2013]
Temperature optimum in Porphyromonas gingivalis: 37 °C (assay at, substrate haemoglobin) [Fujimura 1998]; 37 °C (assay at) [Sroka 2001, Banbula 2001, Baba 2001, Potempa 1998, Imamura 2001, Smalley 2004, Uehara 2005, Bialas 2006, Uehara 2008b, Stathopoulou 2009a, Kantyka 2009, Saiki 2010, Inomata 2009, Li 2010, Toh 2011, Dashper 2012, Maisetta 2011, Smalley 2011]; 22 °C (coaggregation assay at room temperature) [Abe 2004]; 30 °C (assay at) [Rangarajan 2005]; 22 °C (assay at room temperature) [Cronan 2006]; 22 °C (assay at) [Bania 2008, Skottrup 2011]; 40 °C (assay at) [Taiyoji 2009]
Temperature range in Porphyromonas gingivalis: 25-37 °C (with denatured substrate collagen type I, native collagen type I is only degraded at 37°C) [Houle 2003]
pI in Porphyromonas gingivalis: 3.8 (RGP-B, isoelectric focusing) [Fujimura 1998]; 4.7-4.8 (RGP-A, isoelectric focusing) [Fujimura 1998]; 5.1 (RgpB isozyme II, isoelectric focusing) [Eichinger 1999]; 3.74 (isoelectric focusing) [Potempa 1998]; 4.96 (isozyme IV, isoelectric focusing) [Potempa 1998]; 5.03 (isozyme III, isoelectric focusing) [Potempa 1998]; 5.09 (isozyme II, isoelectric focusing) [Potempa 1998]; 5.21 (isozyme I, isoelectric focusing) [Potempa 1998]; 5.1 (gingipain R2 isozyme II, isoelectric focusing) [Banbula 1998]; 4-5 (isoelectric focusing) [Imamura 2004]
pH stability in Porphyromonas gingivalis: 7.8-8.3 (stability of RgpA catalytic domain of wild-type and D7 mutant strain at 30°C in absence or presence of 2-mercaptoethanol or Ca2+, overview) [Rangarajan 2005]
Thermal stability in Porphyromonas gingivalis: 45 °C (50 mM Tris,-HCl, pH 7.8, 10 min, remaining activity for RGP-A is 82% and for RGP-B 52% of maximal activity, after 30 min remaining activity for RGP-A is 58% and for RGP-B 26% of maximal activity) [Fujimura 1998]
Stability in Porphyromonas gingivalis: Ca2+ stabilizes [Chen 1992]; Irreversible loss of activity during lyophilization [Chen 1992]; 1% SDS slightly decreases enzyme activity [Banbula 2001]; enzyme is completely inactivated in 8 M urea [Banbula 2001]; RgpB is stable and active in buffers containing 6 M urea, 0.1% SDS, 1% Triton X-100, and 1% octyl or decylpyranoside [Banbula 2001]; Ca2+ stabilizes the enzyme, while glycyl-glycine destabilizes the enzyme [Potempa 1998]; Ca2+ stabilizes the isozymes, while glycyl-glycine destabilizes the isozymes [Potempa 1998]; Ca2+ stabilizes all forms of gingipain R [Imamura 2004]; RgpB is stable to denaturing agents, e.g. urea, SDS, Triton X-100, and 1% octyl or decylpyranoside [Imamura 2004]; expression of RgpB is required for correct glycosylation and stability of monomeric RgpA from strain W50 [Rangarajan 2005]
Storage in Porphyromonas gingivalis: -20°C, stable for several months [Chen 1992]; -20°C, buffer with neutral pH, 1-5 mM CaCl2, indefinitely stable [Potempa 1998]; 0°C, on ice, buffer with neutral pH, 1-5 mM CaCl2, stable for months [Potempa 1998]
Crystal structure in Porphyromonas gingivalis: purified RgpB free or in complex with fast acting, irreversible inhibitor D-Phe-Phe-Arg-chloromethylketone, activated by incubation for 30 min in 0.1 M HEPES, pH 8.0, 10 mM L-cysteine, 2.5 mM CaCl2, at 37°C, alkylation of the active site cysteine by addition of inhibitor, crystallization of dialysed sample by vapour diffusion method, 8 mg/ml protein in 3 mM MOPS, pH 7.2 0.02% NaN3, plus equal volume of reservoir solution: 3.4 M 1,6-hexandiol, 0.2 M MgCl2, 0.1 M Tris-HCl, pH 8.5, at 21°C, several weeks, X-ray diffraction structure determination at 1.5-2.16 A resolution and analysis, structure modeling [Eichinger 1999]; purified enzyme gingipain R2 in complex with fast acting, irreversible inhibitor H-D-Phe-Phe-Arg-chloromethylketone, activated by incubation for 30 min in 0.1 M HEPES, pH 8.0, 10 mM L-cysteine, 2.5 mM CaCl2, at 37°C, alkylation of the active site cysteine by addition of inhibitor, crystallization by sitting-drop vapour diffusion method at 20°C, different protein-inhibitor complex solution systems using PEG 8000 as precipitant for 10 mg/ml protein, X-ray diffraction structure determination at 2.9 A resolution and analysis [Banbula 1998]; sitting drop vapor diffusion method, using 14% (w/v) polyethylene glycol 6000, 0.1 M sodium acetate, pH 5.0, 0.2 M calcium chloride as reservoir solution [de Diego 2013]
Cloning in Porphyromonas gingivalis: gene rgpA, expression analysis and regulation [Liu 2004]; initial translation products, overview [Imamura 2004]; different enzyme fragments expressed as His-tag fusion proteins in Escherichia coli BL21(DE3) [Yasaki-Inagaki 2006]; RgpB as a full-length zymogen, with a catalytic Cys244Ala mutation, or with the C-terminal 72 amino acids deleted in an Arg-gingipain Porphyromonas gingivalis mutant (YH522AB) and an Arg- and Lys-gingipain mutant (YH522KAB) [Seers 2006]; expression of wild-type and mutant enzymes in murine ST2 osteoblastic/stromal cells [Kato 2008]; RgpB with the C-terminal His-tag is produced by the Porphyromonas gingivalis W83 strain bearing the modified rgpB gene [Skottrup 2011]; expressed in Escherichia coli [Veillard 2015]; expressed in Porphyromonas gingivalis strain ERC129 [Chen 2013]; expressed in Escherichia coli BL21(DE3) cells [de Diego 2013]
Purification in Porphyromonas gingivalis: enzyme form Arg-gingivain-75, Arg-gingivain-70 and Arg-gingivain-55 [Bedi 1994]; RGP-A and RGP-B, from envelope material, solubilization by detergent 3-[(3-cholamidopropyl)-dimethylammonio]-1-propanesulfonate, i.e. CHAPS [Fujimura 1998]; from cell culture medium [Potempa 1998]; isozymes I-IV from cell culture medium, 4.5-5fold [Potempa 1998]; native enzyme from envelope and/or outer membranes by ammonium sulfate or acetone precipitation, ion exchange chromatography, gel filtration, isoelectric or chromatofocusing, and affinity chromatography [Imamura 2004]; native HRgpA and RgpB [Mezyk-Kopec 2005]; native enzymes by ammonium sulfate fractionation, ion exchange and affinity chromatography, RgpA and RgpB by different methods, overview [Rangarajan 2005]; native extracellular enzyme from culture medium [Bialas 2006]; recombinant protein using His-tag [Yasaki-Inagaki 2006]; native HRgpA and RgpB from culture supernatant [Uehara 2008b]; using affinity and ion exchange chromatography [Skottrup 2011]; acetone sulfate precipitation, arginine-Sepharose column chromatography, and Sephadex G-150 gel filtration [Veillard 2013]; arginine-Sepharose column chromatography, Mono Q column chromatography, and gel filtration [Ruggiero 2013]; nickel-chelating affinity column chromatography [Veillard 2015]; glutathione-Sepharose column chromatography and Superdex 75 gel filtration [de Diego 2013]; benzamidine-Sepharose column chromatography and Sephadex G-25 gel filtration [Froehlich 2013]
Renaturation in Porphyromonas gingivalis: pretreatment with a reducing agent required for activity [Popadiak 2007]
Application in Porphyromonas gingivalis: molecular biology (enzyme is a convenient tool for protein chemistry due to its stability and activity under conditions of high detergent concentration used in protein solubilization and purification) [Banbula 2001]; pharmacology (enzyme structure is an excellent template for the rational design of drugs with a potential to cure and prevent periodontitis) [Eichinger 1999]; diagnostics (the enzyme activity is used for detection of periodontitis at an early stage of the disease) [Imamura 2004]; medicine (development of structure-based inhibitors for treatment of periodontal diseases) [Bialas 2006]; drug development (potential target for the development of an anti-periodontitis vaccination) [Yasaki-Inagaki 2006]; medicine (development of potent, gingipain-specific inhibitors might be a helpful tool in a therapeutic strategy to prevent or treat periodontal disease) [Bania 2008]; biotechnology (a naive camel nanobody library is constructed and phage display is used to select one nanobody toward RgpB with picomolar affinity. The nanobody is highly specific for RgpB given that it does not bind to the homologous gingipain HRgpA, indicating the presence of a binding epitope within the immunoglobulin-like domain of RgpB. RgpB can be used as a specific biomarker for Porphyromonas gingivalis infection) [Skottrup 2011]

References:
[Kirszbaum 1995] Kirszbaum, L.; Sotiropoulos, C.; Jackson, C.; Cleal, S.; Slakeski, N.; Reynolds, E.C. Complete nucleotide sequence of a gene prtR of Porphyromonas gingivalis W50 encoding a 132 kDa protein that contains an arginine-specific thiol endopeptidase domain and a haemagglutinin domain (1995), Biochem. Biophys. Res. Commun., 207, 424-431.
[Chen 1992] Chen, Z.; Potempa, J.; Polanowski, A.; Wikstrom, M.; Travis, J. Purification and characterization of a 50-kDa cysteine proteinase (gingipain) from Porphyromonas gingivalis (1992), J. Biol. Chem., 267, 18896-18901.
[Potempa 1995] Potempa, J.; Pike, R.; Travis, J. The multiple forms of trypsin-like activity present in various strains of Porphyromonas gingivalis are due to the presence of either Arg-gingipain or Lys-gingipain (1995), Infect. Immun., 63, 1176-1182.
[Bedi 1994] Bedi, G.S. Purification and characterization of lysine- and arginine-specific gingivain proteases from Porphyromonas gingivalis (1994), Prep. Biochem., 24, 251-261.
[Fujimura 1998] Fujimura, S.; Hirai, K.; Shibata, Y.; Nakayama, K.; Nakamura, T. Comparative properties of envelope-associated arginine-gingipains and lysine-gingipain of Porphyromonas gingivalis (1998), FEMS Microbiol. Lett., 163, 173-179.
[Sroka 2001] Sroka, A.; Sztukowska, M.; Potempa, J.; Travis, J.; Genco, C.A. Degradation of host heme proteins by lysine- and arginine-specific cysteine proteinases (gingipains) of Porphyromonas gingivalis (2001), J. Bacteriol., 183, 5609-5616.
[Ally 2003] Ally, N.; Whisstock, J.C.; Sieprawska-Lupa, M.; Potempa, J.; Le Bonniec, B.F.; Travis, J.; Pike, R.N. Characterization of the specificity of arginine-specific gingipains from Porphyromonas gingivalis reveals active site differences between different forms of the enzymes (2003), Biochemistry, 42, 11693-11700.
[Banbula 2001] Banbula, A.; Mak, P.; Smoluch, M.; Travis, J.; Potempa, J. Arginine-specific cysteine proteinase from Porphyromonas gingivalis as a convenient tool in protein chemistry (2001), Biol. Chem., 382, 1399-1404.
[Baba 2001] Baba, A.; Abe, N.; Kadowaki, T.; Nakanishi, H.; Ohishi, M.; Asao, T.; Yamamoto, K. Arg-gingipain is responsible for the degradation of cell adhesion molecules of human gingival fibroblasts and their death induced by Porphyromonas gingivalis (2001), Biol. Chem., 382, 817-824.
[Krauser 2002] Krauser, A.; Potempa, J.; Travis, J.; Powers, J.C. Inhibition f arginie gingipains (RgpB and HRgpA) with benzamidine inhibitors: zinc increases inhibitory potency (2002), Biol. Chem., 383, 1193-1198.
[Eichinger 1999] Eichinger, A.; Beisel, H.G.; Jacob, U.; Huber, R.; Medrano, F.J.; Banbula, A.; Potempa, J.; Travis, J.; Bode, W. Crystal structure of gingipain R: an Arg-specific bacterial cysteine proteinase with caspase-like fold (1999), EMBO J., 18, 5453-5462.
[Houle 2003] Houle, M.A.; Grenier, D.; Plamodon, P.; Nakayama, K. The collagenase activity of Porphyromonas gingivalis is due to Arg-gingipain (2003), FEMS Microbiol. Lett., 221, 181-185.
[Potempa 1998] Potempa, J.; Mikolajczyk-Pawlinska, J.; Brassell, D.; Nelson, D.; Thogersen, I.B.; Enghild, J.J.; Travis, J. Comparative properties of two cysteine proteinases (gingipains R), the products of two related but individual genes of Porphyromonas gingivalis (1998), J. Biol. Chem., 273, 21648-21657.
[Imamura 2001] Imamura, T.; Banbula, A.; Pereira, P.J.B.; TRavis, J.; Potempa, J. Activation of human prothrombin by arginine-specific cysteine proteinases (gingipain R) from POrphyromonas gingivalis (2001), J. Biol. Chem., 276, 18984-18991.
[Banbula 1998] Banbula, A.; Potempa, J.; Travis, J.; Bode, W.; Medrano, F.J. Crystallization and preliminary X-ray diffraction analysis of gingipain R2 from Porphyromonas gingivalis in complex with H-D-Phe-Phe-Arg-chloromethylketone (1998), Protein Sci., 7, 1259-1261.
[Smalley 2004] Smalley, J.W.; Thomas, M.F.; Birss, A.J.; Withnall, R.; Silver, J. A combination of both arginine- and lysine-specific gingipain activity of Porphyromonas gingivalis is necessary for the generation of the micro-oxo bishaem-containing pigment from haemoglobin (2004), Biochem. J., 379, 833-840.
[Abe 2004] Abe, N.; Baba, A.; Takii, R.; Nakayama, K.; Kamaguchi, A.; Shibata, Y.; Abiko, Y.; Okamoto, K.; Kadowaki, T.; Yamamoto, K. Roles of Arg- and Lys-gingipains in coaggregation of Porphyromonas gingivalis: identification of its responsible molecules in translation products of rgpA, kgp, and hagA genes (2004), Biol. Chem., 385, 1041-1047.
[Liu 2004] Liu, X.; Sroka, A.; Potempa, J.; Genco, C.A. Coordinate expression of the Porphyromonas gingivalis lysine-specific gingipain proteinase, Kgp, arginine-specific gingipain proteinase, RgpA, and the heme/hemoglobin receptor, HmuR (2004), Biol. Chem., 385, 1049-1057.
[Imamura 2004] Imamura, T.; Potempa, J.; Travis, J. Gingipain R (2004), Handbook of Proteolytic Enzymes (Barrett, A. J. ; Rawlings, N. D. ; Woessner, J. F. ; eds. ), 2, 1319-1328.
[Veith 2004] Veith, P.D.; Chen, Y.Y.; Reynolds, E.C. Porphyromonas gingivalis RgpA and Kgp proteinases and adhesins are C terminally processed by the carboxypeptidase CPG70 (2004), Infect. Immun., 72, 3655-3657.
[Mezyk-Kopec 2005] Mezyk-Kopec, R.; Bzowska, M.; Potempa, J.; Bzowska, M.; Jura, N.; Sroka, A.; Black, R.A.; Bereta, J. Inactivation of membrane tumor necrosis factor alpha by gingipains from Porphyromonas gingivalis (2005), Infect. Immun., 73, 1506-1514.
[Rangarajan 2005] Rangarajan, M.; Hashim, A.; Aduse-Opoku, J.; Paramonov, N.; Hounsell, E.F.; Curtis, M.A. Expression of Arg-gingipain RgpB is required for correct glycosylation and stability of monomeric Arg-gingipain RgpA from Porphyromonas gingivalis W50 (2005), Infect. Immun., 73, 4864-4878.
[Uehara 2005] Uehara, A.; Muramoto, K.; Imamura, T.; Nakayama, K.; Potempa, J.; Travis, J.; Sugawara, S.; Takada, H. Arginine-specific gingipains from Porphyromonas gingivalis stimulate production of hepatocyte growth factor (scatter factor) through protease-activated receptors in human gingival fibroblasts in culture (2005), J. Immunol., 175, 6076-6084.
[Bialas 2006] Bialas, A.; Grembecka, J.; Krowarsch, D.; Otlewski, J.; Potempa, J.; Mucha, A. Exploring the Sn binding pockets in gingipains by newly developed inhibitors: structure-based design, chemistry, and activity (2006), J. Med. Chem., 49, 1744-1753.
[Naito 2006] Naito, M.; Sakai, E.; Shi, Y.; Ideguchi, H.; Shoji, M.; Ohara, N.; Yamamoto, K.; Nakayama, K. Porphyromonas gingivalis-induced platelet aggregation in plasma depends on Hgp44 adhesin but not Rgp proteinase (2006), Mol. Microbiol., 59, 152-167.
[Cronan 2006] Cronan, C.A.; Potempa, J.; Travis, J.; Mayo, J.A. Inhibition of Porphyromonas gingivalis proteinases (gingipains) by chlorhexidine: synergistic effect of Zn(II) (2006), Oral Microbiol. Immunol., 21, 212-217.
[Yasaki-Inagaki 2006] Yasaki-Inagaki, Y.; Inagaki, S.; Yamada, S.; Okuda, K.; Ishihara, K. Production of protective antibodies against Porphyromonas gingivalis strains by immunization with recombinant gingipain domains (2006), FEMS Immunol. Med. Microbiol., 47, 287-295.
[Seers 2006] Seers, C.A.; Slakeski, N.; Veith, P.D.; Nikolof, T.; Chen, Y.Y.; Dashper, S.G.; Reynolds, E.C. The RgpB C-terminal domain has a role in attachment of RgpB to the outer membrane and belongs to a novel C-terminal-domain family found in Porphyromonas gingivalis (2006), J. Bacteriol., 188, 6376-6386.
[Popadiak 2007] Popadiak, K.; Potempa, J.; Riesbeck, K.; Blom, A.M. Biphasic effect of gingipains from Porphyromonas gingivalis on the human complement system (2007), J. Immunol., 178, 7242-7250.
[Boisvert 2008] Boisvert, H.; Duncan, M.J. Clathrin-dependent entry of a gingipain adhesin peptide and Porphyromonas gingivalis into host cells (2008), Cell. Microbiol., 10, 2538-2552.
[Uehara 2008b] Uehara, A.; Naito, M.; Imamura, T.; Potempa, J.; Travis, J.; Nakayama, K.; Takada, H. Dual regulation of interleukin-8 production in human oral epithelial cells upon stimulation with gingipains from Porphyromonas gingivalis (2008), J. Med. Microbiol., 57, 500-507.
[Bania 2008] Bania, J.; Kubiak, A.; Wojtachnio, K.; Polanowski, A. Pancreatic secretory trypsin inhibitor acts as an effective inhibitor of cysteine proteinases gingipains from Porphyromonas gingivalis (2008), J. Periodont. Res., 43, 232-236.
[Kato 2008] Kato, T.; Tsuda, T.; Inaba, H.; Kawai, S.; Okahashi, N.; Shibata, Y.; Abiko, Y.; Amano, A. Porphyromonas gingivalis gingipains cause G(1) arrest in osteoblastic/stromal cells (2008), Oral Microbiol. Immunol., 23, 158-164.
[Stathopoulou 2009a] Stathopoulou, P.G.; Benakanakere, M.R.; Galicia, J.C.; Kinane, D.F. The host cytokine response to Porphyromonas gingivalis is modified by gingipains (2009), Oral Microbiol. Immunol., 24, 11-17.
[Taiyoji 2009] Taiyoji, M.; Shitomi, Y.; Taniguchi, M.; Saitoh, E.; Ohtsubo, S. Identification of proteinaceous inhibitors of a cysteine proteinase (an Arg-specific gingipain) from Porphyromonas gingivalis in rice grain, using targeted-proteomics approaches (2009), J. Proteome Res., 8, 5165-5174.
[Kantyka 2009] Kantyka, T.; Latendorf, T.; Wiedow, O.; Bartels, J.; Glaeser, R.; Dubin, G.; Schroeder, J.M.; Potempa, J.; Meyer-Hoffert, U. Elafin is specifically inactivated by RgpB from Porphyromonas gingivalis by distinct proteolytic cleavage (2009), Biol. Chem., 390, 1313-1320.
[Saiki 2010] Saiki, K.; Konishi, K. The role of Sov protein in the secretion of gingipain protease virulence factors of Porphyromonas gingivalis (2010), FEMS Microbiol. Lett., 302, 166-174.
[Inomata 2009] Inomata, M.; Ishihara, Y.; Matsuyama, T.; Imamura, T.; Maruyama, I.; Noguchi, T.; Matsushita, K. Degradation of vascular endothelial thrombomodulin by arginine- and lysine-specific cysteine proteases from Porphyromonas gingivalis (2009), J. Periodontol., 80, 1511-1517.
[Li 2010] Li, N.; Yun, P.; Nadkarni, M.; Ghadikolaee, N.; Nguyen, K.; Lee, M.; Hunter, N.; Collyer, C. Structure determination and analysis of a haemolytic gingipain adhesin domain from Porphyromonas gingivalis (2010), Mol. Microbiol., 76, 861-873.
[Skottrup 2011] Skottrup, P.D.; Leonard, P.; Kaczmarek, J.Z.; Veillard, F.; Enghild, J.J.; OKennedy, R.; Sroka, A.; Clausen, R.P.; Potempa, J.; Riise, E. Diagnostic evaluation of a nanobody with picomolar affinity toward the protease RgpB from Porphyromonas gingivalis (2011), Anal. Biochem., 415, 158-167.
[Toh 2011] Toh, E.C.; Dashper, S.G.; Huq, N.L.; Attard, T.J.; OBrien-Simpson, N.M.; Chen, Y.Y.; Cross, K.J.; Stanton, D.P.; Paolini, R.A.; Reynolds, E.C. Porphyromonas gingivalis cysteine proteinase inhibition by kappa-casein peptides (2011), Antimicrob. Agents Chemother., 55, 1155-1161.
[Dashper 2012] Dashper, S.G.; Pan, Y.; Veith, P.D.; Chen, Y.Y.; Toh, E.C.; Liu, S.W.; Cross, K.J.; Reynolds, E.C. Lactoferrin inhibits Porphyromonas gingivalis proteinases and has sustained biofilm inhibitory activity (2012), Antimicrob. Agents Chemother., 56, 1548-1556.
[Maisetta 2011] Maisetta, G.; Brancatisano, F.; Esin, S.; Campa, M.; Batoni, G. Gingipains produced by Porphyromonas gingivalis ATCC49417 degrade human-beta-defensin 3 and affect peptides antibacterial activity in vitro (2011), Peptides, 32, 1073-1077.
[Smalley 2011] Smalley, J.; Byrne, D.; Birss, A.; Wojtowicz, H.; Sroka, A.; Potempa, J.; Olczak, T. HmuY haemophore and gingipain proteases constitute a unique syntrophic system of haem acquisition by Porphyromonas gingivalis (2011), PLoS ONE, 6, e17182.
[Veillard 2013] Veillard, F.; Sztukowska, M.; Mizgalska, D.; Ksiazek, M.; Houston, J.; Potempa, B.; Enghild, J.J.; Thogersen, I.B.; Gomis-Rueth, F.X.; Nguyen, K.A.; Potempa, J. Inhibition of gingipains by their profragments as the mechanism protecting Porphyromonas gingivalis against premature activation of secreted proteases (2013), Biochim. Biophys. Acta, 1830, 4218-4228.
[Ruggiero 2013] Ruggiero, S.; Cosgarea, R.; Potempa, J.; Potempa, B.; Eick, S.; Chiquet, M. Cleavage of extracellular matrix in periodontitis: gingipains differentially affect cell adhesion activities of fibronectin and tenascin-C (2013), Biochim. Biophys. Acta, 1832, 517-526.
[Veillard 2015] Veillard, F.; Potempa, B.; Guo, Y.; Ksiazek, M.; Sztukowska, M.N.; Houston, J.A.; Koneru, L.; Nguyen, K.A.; Potempa, J. Purification and characterisation of recombinant His-tagged RgpB gingipain from Porphymonas gingivalis (2015), Biol. Chem., 396, 377-384.
[Chen 2013] Chen, Y.Y.; Seers, C.A.; Slakeski, N.; Moore, C.; Zhang, L.; Reynolds, E.C. Reversible redox regulation of specificity of Arg-gingipain B in Porphyromonas gingivalis (2013), FEBS Lett., 587, 1275-1280.
[de Diego 2013] de Diego, I.; Veillard, F.T.; Guevara, T.; Potempa, B.; Sztukowska, M.; Potempa, J.; Gomis-Rueth, F.X. Porphyromonas gingivalis virulence factor gingipain RgpB shows a unique zymogenic mechanism for cysteine peptidases (2013), J. Biol. Chem., 288, 14287-14296.
[van der Post 2013] van der Post, S.; Subramani, D.B.; Baeckstroem, M.; Johansson, M.E.; Vester-Christensen, M.B.; Mandel, U.; Bennett, E.P.; Clausen, H.; Dahlen, G.; Sroka, A.; Potempa, J.; Hansson, G.C. Site-specific O-glycosylation on the MUC2 mucin protein inhibits cleavage by the Porphyromonas gingivalis secreted cysteine protease (RgpB) (2013), J. Biol. Chem., 288, 14636-14646.
[Froehlich 2013] Froehlich, E.; Kantyka, T.; Plaza, K.; Schmidt, K.H.; Pfister, W.; Potempa, J.; Eick, S. Benzamidine derivatives inhibit the virulence of Porphyromonas gingivalis (2013), Mol. Oral Microbiol., 28, 192-203.